Organism: Phocaeicola vulgatus (strain ATCC 8482 / DSM 1447 / JCM 5826 / CCUG 4940 / NBRC 14291 / NCTC 11154) (Bacteroides vulgatus)

Member: Acyl carrier protein, gene acpP (BVU_1051), UniProt A6KZ78
  Location: Cytoplasm
  Function: Carrier of the growing fatty acid chain in fatty acid biosynthesis.
  Evidence for the pathway: by sequence model
Member: Beta-ketoacyl-[acyl-carrier-protein] synthase III, gene fabH (BVU_0452), UniProt A6KXK3, EC 2.3.1.180
  malonyl-[ACP] + acetyl-CoA + H(+) = 3-oxobutanoyl-[ACP] + CO2 + CoA [RHEA:12080]
  Location: Cytoplasm
  Function: Catalyzes the condensation reaction of fatty acid synthesis by the addition to an acyl acceptor of two carbons from malonyl-ACP. Catalyzes the first condensation reaction which initiates fatty acid synthesis and may therefore play a role in governing the total rate of fatty acid production. Possesses both acetoacetyl-ACP synthase and acetyl transacylase activities. Its substrate specificity determines the biosynthesis of branched-chain and/or straight-chain of fatty acids.
  Evidence for the pathway: by sequence model

Pathway: fatty acid biosynthesis (lipid metabolism) in Phocaeicola vulgatus (strain ATCC 8482 / DSM 1447 / JCM 5826 / CCUG 4940 / NBRC 14291 / NCTC 11154) (Bacteroides vulgatus).
